Kinetic measurements of one enzymatic reaction
Fasciola hepatica: peroxiredoxin (EC 1.11.1.15), P91883. Source: Biochemical characterisation of the recombinant peroxiredoxin (FhePrx) of the liver fluke, Fasciola hepatica (PMID 16938293).
  - forward direction; rate law Michaelis-Menten; recombinant; pH 7, 22 °C; kcat/Km(Cumene hydroperoxide) 5.2e+05 M^-1 s^-1, Km(Cumene hydroperoxide) 1.27e-05 M, concentration(Cumene hydroperoxide) 2.5e-05 to 0.0001 M, kcat 6.3 s^-1, concentration(unknown compound) 0.015 M, concentration(Reduced thioredoxin) 2e-05 M
Mus musculus: prostamide/prostaglandin F2alpha synthase (EC 1.11.1.20).
  - forward direction; rate law Michaelis-Menten; recombinant; pH 7, 24 °C; concentration(Reduced thioredoxin) 2e-06 M, Vmax 4.683e-06 mol s^-1 g^-1, kcat/Km(Cumene hydroperoxide) 3900 M^-1 s^-1, Km(Cumene hydroperoxide) 2.6e-05 M, kcat 0.1017 s^-1
Also curated for: Mus musculus EC 1.11.1.20 prostamide/prostaglandin F2alpha synthase (PMID 18006499).

Reaction: Reduced thioredoxin + Cumene hydroperoxide <-> H2O + Oxidized thioredoxin + 2-Phenyl-2-propanol (SABIO-RK)
MetaNetX Reaction: MNXR130313